NanR - Corynebacteriaceae
Corynebacteriaceae, RegPrecise 3

Biological process: Sialic acid utilization
Effector: N-acetylneuraminic acid
Regulator family: GntR/Others
Regulator type: Transcription factor
Genomes: Corynebacterium glutamicum ATCC 13032 (8 genes); Corynebacterium diphtheriae NCTC 13129 (9 genes); Corynebacterium aurimucosum ATCC 700975 (2 genes); Corynebacterium kroppenstedtii DSM 44385 (7 genes)
Most common sites: ATCAGACATCAGACGTTTAGG, ATAAGACATCATACGTCCTAT, ATAGGACGTATGATGTCTTAT, ATCCTACATCAGACGTCTGAT, ATCAGACGTCTGATGTCGGGG, ATAGGACGTCAGACGTCTGAT

Regulated gene orthologs, most conserved first:
- nanR (Sialic acid utilization transcriptional regulator NanR, GntR family): 3 of 4 genomes (cg2936, DIP0517, cauri_0611)
- nagA (N-acetylglucosamine-6-phosphate deacetylase (EC 3.5.1.25)): 3 of 4 genomes (cg2929, DIP0520, ckrop_1866)
- nagB (Glucosamine-6-phosphate deaminase (EC 3.5.99.6)): 3 of 4 genomes (cg2928, DIP0521, ckrop_1869)
- nanK (N-acetylmannosamine kinase (EC 2.7.1.60)): 3 of 4 genomes (cg2932, DIP0518, ckrop_1865)
- nanE (N-acetylmannosamine-6-phosphate 2-epimerase (EC 5.1.3.9)): 3 of 4 genomes (cg2933, DIP0519, ckrop_1864)
- nanA (N-acetylneuraminate lyase (EC 2.5.1.56)): 2 of 4 genomes (cg2931, cauri_0609)
- cheA (Putative chemotaxis protein, resembles cheA): 2 of 4 genomes (DIP0331, ckrop_1874)
- nanX (Neuraminidase): 1 of 4 genomes (cg2935)
- hex (Predicted hexosaminidase (EC 3.2.1.52)): 1 of 4 genomes (cg2927)
- DIP0543 (Sialidase (EC 3.2.1.18)): 1 of 4 genomes (DIP0543)
- DIP0330 (Sialidase (EC 3.2.1.18)): 1 of 4 genomes (DIP0330)
- nanI (exo-alpha-sialidase): 1 of 4 genomes (ckrop_1872)
- nanT (Sialic acid transporter): 1 of 4 genomes (ckrop_1873)
